Data on one enzyme class from the literature (BRENDA)
Reaction: 3 malonyl-CoA + Hexanoyl-CoA = 3 CoA + 3,5,7-trioxododecanoyl-CoA + 3 CO2

Flores-Sanchez, I.J.; Verpoorte, R. PKS activities and biosynthesis of cannabinoids and flavonoids in Cannabis sativa L. plants (2008), Plant Cell Physiol., 49, 1767-1782.
Organisms: Cannabis sativa
Natural substrates and products: 3 malonyl-CoA + hexanoyl-CoA -> 3 CoA + 3,5,7-trioxododecanoyl-CoA + 3 CO2 (product: formation of olivetolic acid); no formation of olivetol by an enzymatic or chemical decarboxylation from olivetolic acid, cannabinoid profiling, overview
Specific activity: 0.0024 µmol/min/mg (highest tissue activity, in bracts, pH 7.0, 30°C)
Function: metabolism (the enzyme is involved the biosynthesis of the first precursor of cannabinoids, olivetolic acid. Cannabinoid and flavonoid profiling, overview. Accumulation of cannabinoids in bracts during the growth and development of glandular trichomes from flowers, cannabinoid accumulation iscorrelated with maximum activities for an olivetol-forming PKS, developmental and defens-related regulation of cannabinoid pathway enzymes, overview)
Source tissue: bract; flower (female); leaf (female and male); no enzyme activity in seedlings, fruits, and roots. Neither cannabinoid acids nor their decarboxylated forms are found in seedlings and roots in the four varieties of cannabis plants. Accumulation of cannabinoids in bracts during the growth and development of glandular trichomes from flowers
Variants: the goal for engineering of zero-cannabinoid plants is knocking out the first step of the biosynthesis catalyzed by the type III PKS enzyme
pH optimum: 7 (assay at)
Temperature optimum: 30 °C (assay at)

Taura, F.; Tanaka, S.; Taguchi, C.; Fukamizu, T.; Tanaka, H.; Shoyama, Y.; Morimoto, S. Characterization of olivetol synthase, a polyketide synthase putatively involved in cannabinoid biosynthetic pathway (2009), FEBS Lett., 583, 2061-2066.
Organisms: Cannabis sativa
Natural substrates and products: 3 malonyl-CoA + hexanoyl-CoA -> 3 CoA + 3,5,7-trioxododecanoyl-CoA + 3 CO2
Substrates and products: 3 malonyl-CoA + butyryl-CoA -> ? (product: formation of resorcinol); 3 malonyl-CoA + hexanoyl-CoA -> 3 CoA + 3,5,7-trioxododecanoyl-CoA + 3 CO2 (the olivetol sythase is specific to hexanoyl-CoA, it catalyzes aldol condensation and catalyzes the formation of olivetol, 5-pentyl-1,3-benzenediol, the decarboxylated form of olivetolic acid. Olivetol may be an artifact of in vitro enzyme assays because olivetol is not detected in Cannabis tissues); besides hexanoyl-CoA, the enzyme accepts starter CoA esters with C4 to C8 side chains such as butyryl-, isovaleryl-, and octanoyl-CoA, it produces triketide pyrones from these substrates except affording 5-propylresorcinol, i.e. divarinol, from butyryl-CoA with a lower kcat/Km value than that for olivetol formation, substrate specificity and product formation of triketide pyrone, tetraketide pyrone, and resorcinol, overview. The enzyme does not catalyze any reactions from aromatic CoA esters including 4-coumaroyl-CoA. Olivetol may be an artifact of in vitro enzyme assays because olivetol is not detected in Cannabis tissues
KM: 0.0569-0.0631 mM for hexanoyl-CoA (pH 5.5, 30°C, dependent on product formed); 0.0861-0.0889 mM for butyryl-CoA (pH 5.5, 30°C, dependent on product formed)
kcat: 0.011-0.012 s-1 for butyryl-CoA (pH 5.5, 30°C, dependent on product formed); 0.018-0.058 s-1 for hexanoyl-CoA (pH 5.5, 30°C, dependent on product formed)
kcat/KM: 0.129-0.134 mM-1 s-1 for butyryl-CoA (pH 5.5, 30°C, dependent on product formed); 0.28-1.013 mM-1 s-1 for hexanoyl-CoA (pH 5.5, 30°C, dependent on product formed)
Function: factors might affect the timing of the hydrolysis and cyclization reactions by olivetol synthase to form an olivetolic acid-forming metabolic complex together with olivetol synthase, metabolon formation
Source tissue: flower; leaf (young and rapidly expanding); the native olivetol synthase is expressed in the cannabinoid-producing tissues as a catalytically active enzyme whereas olivetolic acid-producing activity is not detected in any samples; root; stem
Subunits: dimer (2 * 42585, sequence calculation, 2 x 44000, recombinant C-terminally His-tagged enzyme, SDS-PAGE)
Molecular weight: 42585 Da (2 * 42585, sequence calculation, 2 x 44000, recombinant C-terminally His-tagged enzyme, SDS-PAGE); 89000 Da (recombinant C-terminally His-tagged enzyme, gel filtration)
pH optimum: 5.5 (assay at)
Temperature optimum: 30 °C (assay at)
Cloning: recombinant expression of the C-terminally His-tagged enzyme
Purification: recombinant C-terminally His-tagged enzyme by nickel affinity chromatography

Raharjo, T.; Chang, W.; Verberne, M.; Peltenburg-Looman, A.; Linthorst, H.; Verpoorte, R. Cloning and over-expression of a cDNA encoding a polyketide synthase from Cannabis sativa (2004), Plant Physiol. Biochem., 42, 291-297.
Organisms: Cannabis sativa, Cannabis sativa Four-way
Substrates and products: 3 malonyl-CoA + hexanoyl-CoA -> ? (formation of a C12-polyketide, which is formed to olivetol and its carboxylated derivative olivetolic acid by an aldol reaction thrugh stilbene carboxylate synthase-like activity, overview) [Cannabis sativa, Cannabis sativa Four-way]; usage of 4-coumaroyl-CoA and malonyl-CoA as substrates, resulting product is naringenin, not resveratrol. The enzyme might show a broad specificity of substrate including aliphatic substrates such as isovaleryl-CoA, isobutyryl-CoA, and n-hexanoyl-CoA [Cannabis sativa, Cannabis sativa Four-way]
Function: physiological function (polyketide synthases play an important role in the biosynthesis of secondary metabolites such as resveratrol, a candidate for cancer chemoprevention and naringenin, the precursor for flavonoids. Olivetolic acid is also be expected to be synthesized by a PKS) [Cannabis sativa]
Source tissue: leaf (young) [Cannabis sativa]
Subunits: x * 42700, about, sequence calculation, x * 45000, SDS-PAGE [Cannabis sativa]
Molecular weight: 42700 Da (x * 42700, about, sequence calculation, x * 45000, SDS-PAGE) [Cannabis sativa]; 45000 Da (x * 42700, about, sequence calculation, x * 45000, SDS-PAGE) [Cannabis sativa]
pH optimum: 6.8 (assay at) [Cannabis sativa]
Temperature optimum: 30 °C (assay at) [Cannabis sativa]
pI: 6.04 (sequence calculation) [Cannabis sativa]
Cloning: gene pks, cDNA and amino acid sequence determination and analysis, overexpression of His-tagged PKS in Escherichia coli strain M15 [Cannabis sativa]

Raharjo, T.; Chang, W.; Choi, Y.; Peltenburg-Looman, A.; Verpoorte, R. Olivetol as product of a polyketide synthase in Cannabis sativa L (2004), Plant Sci., 166, 381-385.
Organisms: Cannabis sativa
Natural substrates and products: 3 malonyl-CoA + hexanoyl-CoA -> 3 CoA + 3,5,7-trioxododecanoyl-CoA + 3 CO2 (product: formation of olivetol via C12-polyketide, no formation of olivetolic acid, product identification by its UV-spectrum, mass spectrometry analysis and comparison with reference compound)
Substrates and products: 3 malonyl-CoA + hexanoyl-CoA -> 3 CoA + 3,5,7-trioxododecanoyl-CoA + 3 CO2 (product: formation of olivetol via C12-polyketide by condensation and cyclization reactions, stilbene synthase like mechanism, overview. No formation of olivetolic acid, UV-spectrum and mass spectrometry analysis)
Function: metabolism (the polyketide synthase catalyzes the first step of cannabinoid biosynthesis, leading to olivetolic acid); physiological function (olivetolic acid is the first intermediate involved in the cannabinoid biosynthesis in Cannabis sativa leading to the acidic forms of the major cannabinoids such as DELTA9-tetrahydrocannabinolic acid and cannabinolic acid)
Source tissue: flower; inflorescence (very high levels of cannabinoids in the flower tops); leaf (upper); no activity in seeds, roots, stems, and lower leaves
pH optimum: 6.8 (assay at)
Temperature optimum: 30 °C (assay at)

Gagne, S.; Stout, J.; Liu, E.; Boubakir, Z.; Clark, S.; Page, J. Identification of olivetolic acid cyclase from Cannabis sativa reveals a unique catalytic route to plant polyketides (2012), Proc. Natl. Acad. Sci. USA, 109, 12811-12816.
Organisms: Cannabis sativa
Natural substrates and products: 3 malonyl-CoA + hexanoyl-CoA -> 3 CoA + 3,5,7-trioxododecanoyl-CoA + 3 CO2 (reaction of tetraketide synthase, TKS; product: the C12-polyketide intermediate of the olivetol or olivetolic acid synthesis, olivetolic acid is the precursor for cannabinoid synthesis); tetraketide synthase produces olivetol from the C12 polyketide intermediate, while olivetolic acid cyclase produces olivetolic acid, overview
Substrates and products: 3 malonyl-CoA + hexanoyl-CoA -> 3 CoA + 3,5,7-trioxododecanoyl-CoA + 3 CO2 (reaction of tetraketide synthase, TKS); recombinant TKS enzyme produces triketide, pentyl diacetic acid lactone, and tetraketide, hexanoyl triacetic acid lactone, and olivetol in vitro
KM: no allosteric regulation of TKS
Function: metabolism (the enzyme is involved in the biosynthesis of cannabinoids, the glandular trichomes from female cannabis flowers are the primary site of cannabinoid biosynthesis, proposed cannabinoid biosynthetic pathway, overview. TKS synthesizes a diffusible intermediate that is converted to olivetolic acid by OAC); physiological function (the type III PKS, i.e. tetraketide synthase, from cannabis trichomes requires the presence of a polyketide cyclase enzyme, olivetolic acid cyclase, which catalyzes a C2-C7 intramolecular aldol condensation with carboxylate retention to form olivetolic acid. No physical interaction of TKS and OAC. Polyketide cyclases may play a role in generating plant chemical diversity)
Localisation: cytoplasm
Source tissue: flower (analysis of the transcriptome of glandular trichomes from female cannabis flowers for type III PKS activity, the primary site of cannabinoid biosynthesis); OAC transcript is present at high levels in glandular trichomes, an expression profile that parallels other cannabinoid pathway enzymes
Cloning: expression of TKS in Escherichia coli, transient co-expression of fluorescent-labeled TKS and OAC in Nicotiana benthamiana leaves shows that TKS and OAC, which lack predicted signal peptides, are both localized to the cytoplasm. Yeast cultures expressing TKS and OAC and fed sodium hexanoate produce olivetolic acid and olivetol in the medium but no alpha-pyrones

Tan, Z.; Clomburg, J.M.; Gonzalez, R. Synthetic pathway for the production of olivetolic acid in Escherichia coli (2018), ACS Synth. Biol., 7, 1886-1896 .
Organisms: Cannabis sativa
Cloning: expression in Escherichia coli
Application: synthesis (a synthetic pathway for the production of olivetolic acid in Escherichia coli is developed. Through combining OLA synthase and OLA cyclase expression with the required modules of a beta-oxidation reversal for hexanoyl-CoAgeneration, we demonstrate the in vivo synthesis of olivetolic acid from a single carbon source. The integration of additional auxiliary enzymes to increase hexanoyl-CoA and malonyl-CoA, along with evaluation of varying fermentation conditions enabled the synthesis of 80 mg/l olivetolic acid. Olivetolic acid has various pharmacological activities)

Kearsey, L.J.; Prandi, N.; Karuppiah, V.; Yan, C.; Leys, D.; Toogood, H.; Takano, E.; Scrutton, N.S. Structure of the Cannabis sativa olivetol-producing enzyme reveals cyclization plasticity in type III polyketide synthases (2019), FEBS J., 287, 1511-1524 .
Organisms: Cannabis sativa
Natural substrates and products: 3 malonyl-CoA + hexanoyl-CoA -> 3 CoA + 3,5,7-trioxododecanoyl-CoA + 3 CO2
Substrates and products: 3 malonyl-CoA + hexanoyl-CoA -> 3 CoA + 3,5,7-trioxododecanoyl-CoA + 3 CO2 (in the absence of olivetolic acid cyclase (OAC), a nonenzymatic C2 -> C7 decarboxylative aldol condensation of the tetraketide intermediate occurs forming olivetol. The apparent plasticity of the enzyme with only minor alterations in amino acid sequences demonstrates the subtle nature of the mechanistic discrimination. This involves interplay between multiple residues, an inherently flexible active site designed to accommodate a growing scaffold and easily convertible cyclization mechanism(s) with minimal intervention)
Crystal structure: cocrystallization of the enzyme with CoA (2 mM) is performed in 0.2 M potassium nitrate containing 20% w/v PEG 3350 for 72 h at 4 °C using the sitting drop vapour diffusion technique. Crystals are cryo-protected in the mother liquor containing 20% glycerol, followed by flash freezing in liquid nitrogen
Cloning: expression in Escherichia coli

Enzyme: EC 2.3.1.206: 3,5,7-trioxododecanoyl-CoA synthase.
Class: Transferases > Acyltransferases > Transferring groups other than aminoacyl groups
Synonyms: olivetol synthase, olivetol-forming PKS, OLS, PKS, polyketide synthase, tetraketide synthase, TKS, type III PKS, type III polyketide synthase
Flores-Sanchez 2008, Names used: olivetol synthase; olivetol-forming PKS; PKS; type III PKS
Taura 2009, Names used: olivetol synthase; OLS
Raharjo 2004a, Protein: gene pks [Cannabis sativa, Cannabis sativa Four-way]
Raharjo 2004a, Names used: polyketide synthase [Cannabis sativa]
Raharjo 2004b, Names used: PKS; polyketide synthase
Gagne 2012, Names used: tetraketide synthase; TKS; type III PKS; type III polyketide synthase
Tan 2018, Protein: OLS (B1Q2B6)
Tan 2018, Names used: OLA synthase; OLS
Kearsey 2019, Protein: OLS (B1Q2B6)
Kearsey 2019, Names used: tetraketide synthase; TKS